Defective SLC6A5 causes hyperekplexia 3 (HKPX3)

Organism: Homo sapiens
Source: Reactome R-HSA-5619089

The amino acid glycine (Gly) plays an important role in neurotransmission. Its action is terminated by rapid re-uptake into the pre-synaptic terminal or surrounding glial cells. This re-uptake is mediated by the sodium- and chloride-dependent glycine transporters 1 and 2 (GLYT1 and GLYT2 respectively) (Broer & Gether 2012, Schweikhard & Ziegler 2012). GLYT2 is encoded by the human gene SLC6A5 and is predominantly expressed in the medulla. Defects in SLC6A5 cause startle disease (STHE or hyperekplexia (HKPX3; MIM:614618)), a neurologic disorder characterised by neonatal hypertonia, an exaggerated startle response to tactile or acoustic stimuli, and life-threatening neonatal apnea. Sometimes symptoms resolve in the first year of life (Bode & Lynch 2014, James et al. 2012).
Evidence (PubMed): 24405574, 22519513, 23177982, 22114948

Part of: SLC transporter disorders

Steps:

Step 1. Defective SLC6A5 does not cotransport Gly, Cl-, Na+ from extracellular region to cytosol
Failed reaction: it does not take place, and no products form. Normal inputs: Na+ + Cl- + Gly
Takes place in: extracellular region
Defective catalyst: SLC6A5 mutants [plasma membrane], lacking its normal glycine:sodium symporter activity
The amino acid glycine (Gly) plays an important role in neurotransmission. Its action is terminated by rapid re-uptake into the pre-synaptic terminal or surrounding glial cells. This re-uptake is mediated by the sodium- and chloride-dependent glycine transporters 1 and 2 (GLYT1 and GLYT2 respectively). GLYT2 is encoded by the human gene SLC6A5 and is predominantly expressed in the medulla. Defects in SLC6A5 cause startle disease (STHE or hyperekplexia (HKPX3; MIM:614618)), a neurologic disorder characterised by neonatal hypertonia, an exaggerated startle response to tactile or acoustic stimuli, and life-threatening neonatal apnea. Mutations causing HKPX3 include S510R, V432F, T425M and Y377* (Rees et al. 2006, Eulenburg et al. 2006).
Where:
  Gly = glycine zwitterion
  SLC6A5 mutants = any of SLC6A5 S510R, SLC6A5 T425M, SLC6A5 V432F, SLC6A5 Y377*
Evidence (PubMed): 16884688, 16751771

Genes (1): SLC6A5